MNXR199071: reaction in the MetaNetX namespace

Reaction: di-trans,poly-cis-Undecaprenyl diphosphate + G13203 = alpha-Glc-DAG + G13202
Not balanced or not checked.

The same reaction in each source database:
- KEGG R12905: G13202 + alpha-Glc-DAG <=> G13203 + di-trans,poly-cis-Undecaprenyl diphosphate
